A biosynthetic gene cluster
Organism: Nostoc minutum NIES-26 (NCBI taxon 1844469)
Biosynthetic class: NRPS; PKS, Type I
Locus: LXQD01000308.1, positions 1266-38763. Evidence linking the locus to the compound: Correlation of genomic and metabolomic data [doi:10.1002/anie.202502461]
Annotation: completeness partial, quality questionable.

Annotated genes
minB (RCJ26206.1): non-ribosomal peptide synthetase
minC (RCJ26207.1): beta-ketoacyl synthase
minD (RCJ26208.1): non-ribosomal peptide synthetase
minE (RCJ26210.1): alcohol dehydrogenase
minF (RCJ26211.1): pyrroline-5-carboxylate reductase
minG (RCJ26212.1): ABC transporter
minA

References: doi:10.1002/anie.202502461

This cluster makes minutumamide A1, minutumamide A2 (MIBiG BGC0003386).

Compounds
minutumamide A1: C45H53N5O12; structure evidence: NMR [doi:10.1002/anie.202502461]
minutumamide A2: C45H53N5O12; structure evidence: NMR [doi:10.1002/anie.202502461]